Olfr1371 (MGI:MGI:3031205)
Organism: Mus musculus
Type: Gene Ontology causal activity model

Annotated activities:
- Or2y6 acts causally upstream of or within G protein-coupled receptor signaling pathway [sequence alignment: PMID 14611657]
- Or2y6 acts causally upstream of or within sensory perception of smell [sequence alignment: PMID 14611657]
- Or2y6 has olfactory receptor activity [sequence alignment: PMID 14611657]
Other statements:
- Or2y6 (located in membrane) [sequence alignment: PMID 14611657]